Compound: trans-2-Chloro-4-carboxymethylenebut-2-en-1,4-olide
KEGG compound C04729
Also called: trans-2-Chlorodienelactone

Properties
- Formula: C6H3ClO4
- Exact mass: 173.9720
- Mol weight: 174.54

Reactions
- cis-2-Chloro-4-carboxymethylenebut-2-en-1,4-olide <=> trans-2-Chloro-4-carboxymethylenebut-2-en-1,4-olide (R04576, EC 5.2.1.10)
- trans-2-Chloro-4-carboxymethylenebut-2-en-1,4-olide + Hydrochloric acid <=> 2,5-Dichloro-cis,cis-muconate (R05392, EC 5.5.1.7)
- 2,4-Dichloro-cis,cis-muconate <=> trans-2-Chloro-4-carboxymethylenebut-2-en-1,4-olide + Hydrochloric acid (R05393, EC 5.5.1.11)

Pathways
- Chlorocyclohexane and chlorobenzene degradation (map00361)
- Metabolic pathways (map01100)
- Microbial metabolism in diverse environments (map01120)

Cross-references
- CAS: 22752-93-8
- PubChem: 7300
- NIKKAJI: J2.368.888C
